Relations of Saccharomyces cerevisiae ARG1 in KEGG, through Pathway Commons
Pathway Commons derived these pairs by rule from the database's reactions. Any PMIDs belong to those reactions, and may not test the pair.

ARG1 catalyses a step that follows the step catalysed by DIA4; FRS2; MSR1.